Reaction: Octadecanoyl-ACP (n-C18:0ACP) (MNXM3075) + 2-octadecanoyl-sn-glycero-3-phosphoethanolamine zwitterion (MNXM34811) = 1,2-distearoylphosphatidylethanolamine (MNXM733922) + acyl carrier protein
Not balanced or not checked.
Compounds:
- Octadecanoyl-ACP (n-C18:0ACP) (MNXM3075; biggM:ocdcaACP), C29H55N2O8PS*, charge -1, SMILES [*]OP(=O)([O-])OCC(C)(C)C(O)C(=O)NCCC(=O)NCCSC(=O)CCCCCCCCCCCCCCCCC
- 2-octadecanoyl-sn-glycero-3-phosphoethanolamine zwitterion (MNXM34811; chebi:133144), C23H48NO7P, charge 0, SMILES CCCCCCCCCCCCCCCCCC(=O)O[C@H](CO)COP(=O)([O-])OCC[NH3+]
- 1,2-distearoylphosphatidylethanolamine (MNXM733922; chebi:47764), C41H82NO8P, charge 0, SMILES CCCCCCCCCCCCCCCCCC(=O)OCC(COP(=O)(O)OCCN)OC(=O)CCCCCCCCCCCCCCCCC
- acyl carrier protein (named as in the source reaction)

The same reaction in each source database:
- BiGG: Acyl carrier protein + Phosphatidylethanolamine (dioctadecanoyl, n-C18:0) = 2-Acyl-sn-glycero-3-phosphoethanolamine (n-C18:0) + Octadecanoyl-ACP (n-C18:0ACP)

Names: 2 acyl acyl carrier protein glycerophospho glycerol acyltransferase n C160

Source identifiers: BiGG 2AACLPPEAT180
MetaNetX MNXR153853
